Fkbpl (MGI:MGI:1932127)
GO-CAM causal activity model. Organism: Mus musculus.

Annotated activities:
- Fkbpl acts causally upstream of or within vasculature development [PMID 25767277]
- Fkbpl acts causally upstream of or within regulation of angiogenesis [PMID 25767277]
- Fkbpl acts causally upstream of or within regulation of blood vessel branching [PMID 25767277]
Other statements:
- Fkbpl (located in extracellular region) [PMID 25767277]